# CtsR regulon

Organism: Bacillus subtilis 168
Source: DBTBS 4.1
Positions: relative to the transcription start

binding to a directly repeated heptanucleotide operator sequence (A/GGTCAAANANA/GGTCAAA); three functional domains: HTH DNA-binding, dimerization, and putative heat-sensing domains; active as a dimer; specifically degraded by ClpP and ClpX at 37 degrees C; labile and substrate of the ClpCP protease under stress conditions (autoregulation by controlled proteolysis); negatively regulates its own synthesis

Repressed targets (7):
- clpE, ATP-dependent Clp protease (class III stress gene): SigA promoter, site AAAGTCAAAGATAGTCAGAGTATA at -33:-9, Derre I, et al. (1999): GS FT; SigA promoter, site TTAATCAAAGTTGGTCAAACAAACC at -5:+20, Derre I, et al. (1999): GS FT; SigA promoter, site TTGGTCAAAGATAGTCAAATATTC at +40:+63, Derre I, et al. (1999): GS FT; SigA promoter, site ATAGTCAAAGAAGGTCAAACCCAA at -5:+19, Derre I, et al. (1999): GS FT; SigA promoter, site TTGGTCAAAGATGATCAAATTATTA at +42:+66, Derre I, et al. (1999): GS FT
- clpP, ATP-dependent Clp protease proteolytic subunit; Maxwell's demon: SigA promoter, site TTTGACCTTTATTGACC at -36:-20, Derre I, et al. (1999): GS FT
- clpX, protein unfolding ATPase required for presentation of proteins to proteases; Maxwell's demon: SigA promoter, Kruger E, et al. (1998): DB
Operon ctsR-mcsAB-clpC-radA-yacK
  - ctsR, transcriptional regulator of class III stress genes: SigA promoter, site AAAGTCAAATATAGTCAAAGTCAGTAAAG at +1:+29, Derre I, et al. (1999): GS FT
Operon lonA-ysxC
  - lonA, class III heat-shock ATP-dependent LonA protease: SigA promoter, Kruger E, et al. (1998): DB
  - ysxC
- trxA, thioredoxin: Kruger E, et al. (1998): DB

Regulator gene: transcriptional regulator of class III stress genes
Factor type: two-component response regulator
Consensus sequence: A/GGTCAAA NAN A/GGTCAAA
